Ganglioside Gal(Fuc)-GA1(t18:0)

SwissLipids class SLM:000758362.
Synonyms: alpha-D-galactosyl-(1->3)-[alpha-L-fucosyl-(1->2)]-beta-D-galactosyl-(1->3)-N-acetyl-beta-D-galactosaminyl-(1->4)-beta-D-galactosyl-(1->4)-beta-D-glucosyl-(1<->1')-ceramide(t18:0)
Parent class: alpha-D-galactosyl-(1->3)-[alpha-L-fucosyl-(1->2)]-beta-D-galactosyl-(1->3)-N-acetyl-beta-D-galactosaminyl-(1->4)-beta-D-galactosyl-(1->4)-beta-D-glucosyl-(11')-ceramide
Formula: C57H101N2O33R
SMILES: O[C@H]1[C@H](O[C@@H](O[C@@H]2[C@H]([C@H](O[C@@H]3[C@H](O)[C@H]([C@H](O[C@@H]4[C@H](O[C@@H](OC[C@@H]([C@@H]([C@@H](CCCCCCCCCCCCCC)O)O)NC(=O)*)[C@@H]([C@H]4O)O)CO)O[C@@H]3CO)O)O[C@H](CO)[C@@H]2O)NC(C)=O)[C@@H]([C@H]1O[C@H]5O[C@@H]([C@@H]([C@@H]([C@H]5O)O)O)CO)O[C@@H]6O[C@H]([C@H]([C@H]([C@@H]6O)O)O)C)CO
ChEBI: CHEBI:142144
Lipid structures in the class: 85